ModelSEED model template for mycobacteria. Each reaction is followed by the functional roles that bring it into a model.

Pyruvate + TPP + H+ => CO2 + 2-Hydroxyethyl-ThPP (rxn00011; conditional)
  requires: Pyruvate decarboxylase (EC 4.1.1.1) OR Acetolactate synthase small subunit (EC 2.2.1.6), predicted, Archaeal type OR (Acetolactate synthase small subunit (EC 2.2.1.6) AND Acetolactate synthase large subunit (EC 2.2.1.6)) OR Acetolactate synthase small subunit (EC 2.2.1.6), Xanthomonadales type OR Acetolactate synthase small subunit (EC 2.2.1.6), predicted OR Acetolactate synthase small subunit (EC 2.2.1.6), predicted, Archaeal type 2 OR Acetolactate synthase, catabolic (EC 2.2.1.6) OR Pyruvate dehydrogenase E1 component (EC 1.2.4.1) OR (Pyruvate dehydrogenase E1 component alpha subunit (EC 1.2.4.1) AND Pyruvate dehydrogenase E1 component beta subunit (EC 1.2.4.1)) OR acetolactate synthase (EC 2.2.1.6) OR pyruvate decarboxylase (EC 4.1.1.1)
ATP + Phosphate + Pyruvate <=> PPi + AMP + Phosphoenolpyruvate + H+ (rxn00151; conditional)
  requires: Pyruvate,phosphate dikinase (EC 2.7.9.1)
ATP + Oxaloacetate => ADP + CO2 + Phosphoenolpyruvate (rxn00247; conditional)
  requires: Phosphoenolpyruvate carboxykinase [ATP] (EC 4.1.1.49)
PPi + Oxaloacetate => Phosphate + CO2 + Phosphoenolpyruvate (rxn00252; conditional)
Oxaloacetate + GTP => CO2 + GDP + Phosphoenolpyruvate (rxn00305; conditional)
  requires: Phosphoenolpyruvate carboxykinase [GTP] (EC 4.1.1.32)
Oxaloacetate + ITP <=> CO2 + Phosphoenolpyruvate + IDP (rxn00519; conditional)
CO2 + Pyruvate <=> H+ + enol-Oxaloacetate (rxn00164; conditional)
O2 + Phosphate + Pyruvate + H+ => CO2 + H2O2 + Acetylphosphate (rxn00152; conditional)
  requires: Pyruvate oxidase (EC 1.2.3.3)
H2O + Acetylphosphate => Phosphate + Acetate + H+ (rxn00227; conditional)
  requires: Acylphosphate phosphohydrolase (EC 3.6.1.7), putative
ATP + CoA + Acetate <=> ADP + Phosphate + Acetyl-CoA (rxn00172; conditional)
  requires: Acetyl-CoA synthetase (ADP-forming) alpha chain (EC 6.2.1.13) OR Acetyl-CoA synthetase (ADP-forming) beta chain (EC 6.2.1.13)
Acetyl-CoA + Formate <=> CoA + Pyruvate (rxn00157; conditional)
  requires: Pyruvate formate-lyase (EC 2.3.1.54) OR Pyruvate formate-lyase activating enzyme (EC 1.97.1.4)
O2 + CoA + Pyruvate + H+ <=> CO2 + Acetyl-CoA + H2O2 (rxn00156; conditional)
H2O + Acetyl-CoA <=> CoA + Acetate + H+ (rxn00170; conditional)
PPi + Acetate <=> Phosphate + Acetylphosphate (rxn00230; conditional)
CoA + Acetyl adenylate <=> AMP + Acetyl-CoA + H+ (rxn00176; conditional)
ATP + Acetyl-CoA + H2CO3 <=> ADP + Phosphate + H+ + Malonyl-CoA (rxn00533; conditional)
  requires: Biotin carboxylase (EC 6.3.4.14) OR Biotin carboxyl carrier protein
H2O + Acetyl-CoA + 2-Oxoglutarate => CoA + H+ + Homocitrate (rxn00202; conditional)
  requires: Homocitrate synthase (EC 2.3.3.14)
Acetyl-CoA + Propionate <=> Acetate + Propionyl-CoA (rxn00677; conditional)
Acetyl-CoA + Succinate <=> Acetate + Succinyl-CoA (rxn25164; gapfilling)
ATP + Acetate + H+ <=> PPi + Acetyl adenylate (rxn00226; conditional)
CoA + H+ + (R)-2-Ethylmalate <=> H2O + Acetyl-CoA + 2-Oxobutyrate (rxn00739; conditional)
  requires: 2-ethylmalate synthase (EC 2.3.3.6)
Acetyl-CoA + Dihydrolipoamide <=> CoA + S-Acetyldihydrolipoamide (rxn01871; conditional)
  requires: Dihydrolipoamide acetyltransferase component of pyruvate dehydrogenase complex (EC 2.3.1.12) OR Dihydrolipoamide acetyltransferase component (E2) of acetoin dehydrogenase complex (EC 2.3.1.-)
Lipoamide + 2-Hydroxyethyl-ThPP <=> TPP + S-Acetyldihydrolipoamide (rxn02342; conditional)
  requires: Pyruvate dehydrogenase E1 component (EC 1.2.4.1) OR (Pyruvate dehydrogenase E1 component alpha subunit (EC 1.2.4.1) AND Pyruvate dehydrogenase E1 component beta subunit (EC 1.2.4.1))
H2O + NAD + L-Lactaldehyde <=> NADH + 2 H+ + L-Lactate (rxn01053; conditional)
  requires: Aldehyde dehydrogenase B (EC 1.2.1.22) OR Lactaldehyde dehydrogenase involved in fucose or rhamnose utilization (EC 1.2.1.22) OR (Predicted lactaldehyde dehydrogenase (EC 1.2.1.22) AND Predicted rhamnulose-1-phosphate aldolase (EC 4.1.2.19)) OR Aldehyde dehydrogenase A (EC 1.2.1.22)
2 Cytochrome c3+ + L-Lactate <=> Pyruvate + 2 Cytochrome c2+ (rxn00145; conditional)
  requires: L-lactate dehydrogenase (EC 1.1.1.27) OR L-lactate dehydrogenase (cytochrome) (EC 1.1.2.3)
ATP + Pyruvate + H2CO3 <=> ADP + Phosphate + Oxaloacetate + H+ (rxn00250; conditional)
  requires: Pyruvate carboxyl transferase subunit B (EC 6.4.1.1) OR Pyruvate carboxyl transferase subunit A (EC 6.4.1.1) OR Pyruvate carboxyl transferase (EC 6.4.1.1)
Oxaloacetate + H+ => CO2 + Pyruvate (rxn00162; conditional)
  requires: Oxaloacetate decarboxylase gamma chain (EC 4.1.1.3) OR Oxaloacetate decarboxylase alpha chain (EC 4.1.1.3) OR Oxaloacetate decarboxylase, divalent-cation-dependent (EC 4.1.1.3) OR Oxaloacetate decarboxylase involved in citrate fermentation, predicted (EC 4.1.1.3) OR Biotin carboxyl carrier protein of oxaloacetate decarboxylase OR Oxaloacetate decarboxylase beta chain (EC 4.1.1.3) OR Oxaloacetate decarboxylase involved in citrate fermentation (EC 4.1.1.3) OR malate dehydrogenase (oxaloacetate-decarboxylating) (EC 1.1.1.38) OR malate dehydrogenase (oxaloacetate-decarboxylating) (NADP+) (EC 1.1.1.40)
Pyruvate + NTP <=> Phosphoenolpyruvate + H+ + NDP (rxn01667; conditional)
H2O + NAD + D-Lactaldehyde <=> NADH + 2 H+ + D-Lactate (rxn01273; conditional)
2 Cytochrome c3+ + D-Lactate <=> Pyruvate + 2 Cytochrome c2+ (rxn00146; conditional)
  requires: D-lactate dehydrogenase (EC 1.1.1.28) OR D-lactate dehydrogenase (cytochrome) (EC 1.1.2.4)
H2O + Pyruvate + Q <=> CO2 + Acetate + QH2 (rxn12210; gapfilling)
H2O + (R)-S-Lactoylglutathione => GSH + H+ + D-Lactate (rxn01274; conditional)
  requires: Hydroxyacylglutathione hydrolase (EC 3.1.2.6)
NAD + D-Lactate <=> NADH + Pyruvate + H+ (rxn00500; conditional)
  requires: D-lactate dehydrogenase (EC 1.1.1.28)
H2O + NAD + 2-Oxopropanal <=> NADH + Pyruvate + 2 H+ (rxn00149; conditional)
H2O + NADP + 2-Oxopropanal <=> NADPH + Pyruvate + 2 H+ (rxn00150; conditional)
NAD + L-Malate => NADH + CO2 + Pyruvate (rxn00159; conditional)
  requires: Malolactic enzyme (EC 1.-.-.-) OR NAD-dependent malic enzyme (EC 1.1.1.38) OR malate dehydrogenase (oxaloacetate-decarboxylating) (EC 1.1.1.38) OR malate dehydrogenase (decarboxylating) (EC 1.1.1.39)
NADP + L-Malate => NADPH + CO2 + Pyruvate (rxn00161; conditional)
  requires: NADP-dependent malic enzyme (EC 1.1.1.40) OR malate dehydrogenase (oxaloacetate-decarboxylating) (NADP+) (EC 1.1.1.40)
NAD + L-Lactate <=> NADH + Pyruvate + H+ (rxn00499; conditional)
  requires: L-lactate dehydrogenase (EC 1.1.1.27)
Oxaloacetate + L-Lactate <=> Pyruvate + L-Malate (rxn01054; conditional)
  requires: lactate---malate transhydrogenase (EC 1.1.99.7)
NADP + L-Malate <=> NADPH + Oxaloacetate + H+ (rxn00249; conditional)
  requires: malate dehydrogenase (NADP+) (EC 1.1.1.82)
FAD + L-Malate <=> Oxaloacetate + FADH2 (rxn00935; conditional)
  requires: Malate:quinone oxidoreductase (EC 1.1.5.4) OR malate dehydrogenase (quinone) (EC 1.1.5.4)
L-Malate <=> H2O + Fumarate (rxn00799; conditional)
  requires: Fumarate hydratase class I, aerobic (EC 4.2.1.2) OR Fumarate hydratase class I (EC 4.2.1.2) OR Fumarate hydratase class I, anaerobic (EC 4.2.1.2) OR Fumarate hydratase class II (EC 4.2.1.2) OR fumarate hydratase (EC 4.2.1.2)
NADP + L-Lactaldehyde <=> NADPH + H+ + 2-Oxopropanal (rxn01618; conditional)
  requires: NADPH-dependent methylglyoxal reductase (D-lactaldehyde dehydrogenase)
H2O + 2-Oxopropanal <=> H+ + D-Lactate (rxn08659; conditional)
D-Lactate + 2 Ferricytochrome c-553 <=> Pyruvate + 2 Ferrocytochrome c-553 (rxn15020; gapfilling)
NAD + D-Lactaldehyde <=> NADH + H+ + 2-Oxopropanal (rxn01831; conditional)
  requires: methylglyoxal reductase (NADH-dependent) (EC 1.1.1.78) OR glyoxylate reductase (NADP+) (EC 1.1.1.79)
(R)-S-Lactoylglutathione <=> GSH + 2-Oxopropanal (rxn01834; conditional)
  requires: Lactoylglutathione lyase (EC 4.4.1.5)
enol-Oxaloacetate <=> H2O + 2-Butynedioic acid (rxn02917; conditional)
H2O + H+ + 2-Butynedioic acid <=> CO2 + Pyruvate (rxn00163; conditional)
Succinate + Q <=> Fumarate + QH2 (rxn06109; conditional)
O2 + L-Lactate <=> H2O + CO2 + Acetate (rxn00229; conditional)
H2O + NAD + Acetaldehyde => NADH + Acetate + 2 H+ (rxn00506; conditional)
  requires: Aldehyde dehydrogenase (EC 1.2.1.3)
H2O + NADP + Acetaldehyde <=> NADPH + Acetate + 2 H+ (rxn00507; conditional)
L-Lactate <=> Formate + Acetaldehyde (rxn00542; conditional)
H2O + Acetaldehyde + Pyrroloquinoline-quinone <=> Acetate + H+ + PQQH2 (rxn00749; conditional)
L-Lactate <=> D-Lactate (rxn01057; conditional)
H2O + Acetyl-CoA + 2-Oxovalerate <=> CoA + H+ + 2-Propylmalate (rxn03432; gapfilling)
Acetyl-CoA + Enzyme N6-(dihydrolipoyl)lysine <=> CoA + [Dihydrolipoyllysine-residue acetyltransferase] S-acetyldihydrolipoyllysine (rxn31433; gapfilling)

These steps belong to the pathway Pyruvate metabolism.